Proteostasis, impaired leads to Cuproptosis, increased
Key event relationship 3579, AOP-Wiki
Upstream event: Proteostasis, impaired
Downstream event: Cuproptosis, increased

Part of:
- Increase of intracellular copper leading to cuproptosis via interference with energy metabolism (AOP 590)